# mmu-miR-1843b-3p

Organism: Mus musculus
Source: miRTarBase
Content: experimentally tested microRNA to target interactions; genes are those of the organism named

Weak evidence from HITS-CLIP, PMID 21258322 (1):
- Slc35f3 (solute carrier family 35, member F3)

Weak evidence from HITS-CLIP, PMID 25083871 (1):
Ecm2
